OptFlux repository model iWV1314: Growth
Organism: an organism that the file does not name
1 reaction.

Boundary reactions, cytosol, leaves the system: biomass.